Purine Utilization (SEED subsystem)

A scenario is the conversion of a defined substrate into a defined product. Each reaction list is pooled over the scenarios named above it and their alternative paths, so a single conversion may use only some of its reactions.

Scenarios: Guanine to Allantoin (4 paths); Hypoxanthine to Allantoin (4 paths)
  H2O + H+ + Guanine <=> NH3 + XAN (EC 3.5.4.3)
  H2O + NAD + XAN <=> NADH + H+ + Urate (EC 1.1.1.204, 1.17.1.4)
  H2O + O2 + Urate => H2O2 + 5-Hydroxyisourate (EC 1.7.3.3)
  H2O + 5-Hydroxyisourate => H+ + 5-Hydroxy-2-oxo-4-ureido-2,5-dihydro-1H-imidazole-5-carboxylate (EC 3.5.2.17)
  H+ + 5-Hydroxy-2-oxo-4-ureido-2,5-dihydro-1H-imidazole-5-carboxylate => CO2 + Allantoin (EC 4.1.1.-)
  Allantoin <=> (R)-Allantoin (EC 5.1.99.3)
  H2O + NAD + HYXN <=> NADH + H+ + XAN (EC 1.17.1.4)
  H2O + O2 + XAN => H2O2 + Urate (EC 1.17.3.2)
  H2O + O2 + HYXN => H2O2 + XAN (EC 1.17.3.2)
  H+ + 5-Hydroxy-2-oxo-4-ureido-2,5-dihydro-1H-imidazole-5-carboxylate => CO2 + (R)-Allantoin